Candidate Homo sapiens genes, from OCR of the figure and alias matching: SMAD5, SMAD2, SMAD7, SMAD4, SMAD3, APC, CTNNB1, LRP6, LRP5

Caption: In the absence of WNT ligands, Smad7 associates with β-catenin and Smurf2 to degrade β-catenin. Smad7 also binds phosphorylated YAP and Smurf to form a high affinity complex for TGF-β type 1 receptor to decrease TGF-β signaling expression. In the absence of WNT ligands, phosphorylated YAP and TAZ are associated with the β-catenin destruction complex. Phosphorylated YAP is also associated with β-catenin to inhibit its nuclear translocation and promote its degradation. Upon WNT stimulation, the beta-catenin destruction complex is inhibited and then beta-catenin accumulates in the cytosol and translocates to the nucleus. TAZ inhibits the phosphorylation of DSH and dissociates it from the β-catenin destruction complex. The destruction complex is inhibited because YAP and TAZ dissociate from the complex. β-catenin accumulates in the cytosol and then translocates to the nucleus for activating WNT targets. Upon TGF-β stimulation, Axin promotes the tail-phosphorylation of Smad2/3. Axin also forms a complex with Arkadia and Smad7 for enhancing TGF-β signaling. The activated Smad complex associates with TAZ and YAP and then translocates to the nucleus for activating Smad targets.
Paper: Interactions between TGF-β1, canonical WNT/β-catenin pathway and PPAR γ in radiation-induced fibrosis. Alexandre Vallée, et al. Oncotarget. 2017 Oct 27;8(52):90579-90604. PMC5685775, Figure 2
Pathway figure: Interactions between TGFB1, canonical WNT/Beta-catenin pathway and PPAR G in radiation-induced fibrosis
